Reaction: H(+) [side 1] + ADP [side 1] + Peptide [side 1] + phosphate [side 1] = ATP [side 1] + Peptide [side 2] + H2O [side 1]
Mass and charge balanced. Transport between compartments.
Compounds:
- H(+) (MNXM1; mnx:PROTON), H, charge 1, SMILES [H+]
- ADP (MNXM40333; chebi:456216), C10H12N5O10P2, charge -3, SMILES NC1=NC=NC2=C1N=CN2[C@@H]1O[C@H](COP(=O)([O-])OP(=O)([O-])[O-])[C@@H](O)[C@H]1O
- Peptide (MNXM729066; seedM:cpd11608)
- phosphate (MNXM9; chebi:43474), HO4P, charge -2, SMILES [H]OP(=O)([O-])[O-]
- ATP (MNXM3; chebi:30616), C10H12N5O13P3, charge -4, SMILES NC1=NC=NC2=C1N=CN2[C@@H]1O[C@H](COP(=O)([O-])OP(=O)([O-])OP(=O)([O-])[O-])[C@@H](O)[C@H]1O
- H2O (WATER; mnx:WATER), H2O, charge 0, SMILES [H]O[H]

The same reaction in each source database:
- ModelSEED: H2O [inside] + ATP [inside] + Peptide [outside] = ADP [inside] + Phosphate [inside] + H+ [inside] + Peptide [inside]

Names: peptide transport in via ABC transport; PEPDabc

Source identifiers: ModelSEED rxn13886
MetaNetX MNXR137799
